Haecon_GEMv05: Glutathione metabolism
Organism: Haemonchus contortus
15 reactions and 14 genes.

1. 5-oxo-L-proline amidohydrolase (ATP-hydrolysing), EC 3.5.2.9
   5-oxoproline + ATP + 2 H2O => ADP + glutamate + H+ + Pi  (cytosol)
   Genes: V3C99_009167
   Evidence: PMID 10078874, 9516961

2. L-glutamate:L-cysteine gamma-ligase (ADP-forming), EC 6.3.2.2
   ATP + cysteine + glutamate => ADP + gamma-glutamyl-cysteine + H+ + Pi  (cytosol)
   Genes: (V3C99_015095 or V3C99_015097) and V3C99_015237
   Evidence: PMID 10218110, 10978506

3. gamma-L-glutamyl-L-cysteine:glycine ligase (ADP-forming), EC 6.3.2.3
   ATP + gamma-glutamyl-cysteine + glycine => ADP + GSH + H+ + Pi  (cytosol)
   Genes: V3C99_012487
   Evidence: PMID 10978506, 11080313, 2888673

4. glutathione:hydrogen-peroxide oxidoreductase, EC 1.11.1.9, 1.11.1.15
   2 GSH + H2O2 => GSSG + 2 H2O  (cytosol)
   Genes: V3C99_006421 or V3C99_007942 or V3C99_016051
   Evidence: PMID 12427732, 2229017, 25178, 28781, 4209402, 6882790, 7437054

5. glutathione:NAD+ oxidoreductase, EC 1.8.1.7
   GSSG + H+ + NADH => 2 GSH + NAD+  (cytosol)
   Genes: V3C99_004385
   Evidence: PMID 10781871, 12821209, 237878, 31912, 4380255, 8981046, 9621574

6. glutathione gamma-glutamylaminopeptidase, EC 2.3.2.2, 3.4.11.4
   GSH + H2O => cys-gly + glutamate  (cytosol)
   Genes: V3C99_005104
   Evidence: PMID 1968061, 3511062

7. L-cysteinylglycine dipeptidase, EC 3.4.11.1, 3.4.11.2
   cys-gly + H2O => cysteine + glycine  (cytosol)
   Genes: V3C99_004366 or V3C99_014572
   Evidence: PMID 16189153, 9751082

8. MAR08769, EC 2.3.2.2
   alanine [cytosol] + GSH [cytosol] => (5-L-glutamyl)-L-amino acid [extracellular] + cys-gly [extracellular]
   Genes: V3C99_005104

9. L-cysteinylglycine dipeptidase, EC 3.4.11.1, 3.4.11.2
   cys-gly + H2O => cysteine + glycine  (extracellular)
   Genes: V3C99_004366 or V3C99_014572
   Evidence: PMID 16189153, 9751082

10. S-(hydroxymethyl)glutathione dehydrogenase, EC 1.1.1.284
   formylglutathione + H+ + NADH <=> hydroxymethylglutathione + NAD+  (cytosol)
   Genes: V3C99_015227
   Evidence: PMID 18288723

11. S-Formylglutathione hydrolase, EC 3.1.2.12
   formylglutathione + H2O => formate + GSH + H+  (cytosol)
   Genes: V3C99_005504
   Evidence: PMID 18288723

12. glutathione:hydrogen-peroxide oxidoreductase, EC 1.11.1.9, 1.11.1.15
   2 GSH + H2O2 => GSSG + 2 H2O  (extracellular)
   Genes: V3C99_006421 or V3C99_007942 or V3C99_016051
   Evidence: PMID 12427732, 2229017, 25178, 28781, 4209402, 6882790, 7437054

13. glutathione gamma-glutamylaminopeptidase, EC 2.3.2.2, 3.4.11.4
   GSH + H2O => cys-gly + glutamate  (extracellular)
   Genes: V3C99_005104
   Evidence: PMID 1968061, 3511062

14. glutathione:NAD+ oxidoreductase, EC 1.8.1.7
   GSSG + H+ + NADH => 2 GSH + NAD+  (mitochondria)
   Genes: V3C99_004385
   Evidence: PMID 10781871, 12821209, 237878, 31912, 4380255, 8981046, 9621574

15. glutathione:hydrogen-peroxide oxidoreductase, EC 1.11.1.9, 1.11.1.15
   2 GSH + H2O2 => GSSG + 2 H2O  (mitochondria)
   Genes: V3C99_006421 or V3C99_007942 or V3C99_016051
   Evidence: PMID 12427732, 2229017, 25178, 28781, 4209402, 6882790, 7437054